usher CupA3 probable fimbrial biogenesis usher protein (cupA3, PA2130)

Organism: Pseudomonas aeruginosa PAO1
Location: Outer Membrane
General function: movement of cell or subcellular component, transport, cell adhesion, cell adhesion, pathogenesis, pathogenesis, cell aggregation, cellular response to oxygen levels
Specific function: fimbrial usher porin activity, transporter activity, protein binding

Gene Ontology:
Component: membrane
Function: fimbrial usher porin activity; transporter activity; protein binding
Process: movement of cell or subcellular component; transport; cell adhesion; cell adhesion; pathogenesis; pathogenesis; cell aggregation; cellular response to oxygen levels